L-isoleucine biosynthesis in Trichodesmium erythraeum (strain IMS101)

Class: Amino-acid biosynthesis

Sub-pathway: L-isoleucine from 2-oxobutanoate
Step 2 of 4: Ketol-acid reductoisomerase (NADP(+)), gene ilvC (Tery_4335), UniProt Q10WP7, EC 1.1.1.86
  (2R)-2,3-dihydroxy-3-methylbutanoate + NADP(+) = (2S)-2-acetolactate + NADPH + H(+) [RHEA:22068]
  (2R,3R)-2,3-dihydroxy-3-methylpentanoate + NADP(+) = (S)-2-ethyl-2-hydroxy-3-oxobutanoate + NADPH + H(+) [RHEA:13493]
  Cofactors: Mg(2+)
  Evidence for the pathway: by sequence model
Step 3 of 4: Dihydroxy-acid dehydratase, gene ilvD (Tery_0019), UniProt Q11AD1, EC 4.2.1.9
  (2R)-2,3-dihydroxy-3-methylbutanoate => 3-methyl-2-oxobutanoate + H2O [RHEA:24809]
  (2R,3R)-2,3-dihydroxy-3-methylpentanoate => (S)-3-methyl-2-oxopentanoate + H2O [RHEA:27694]
  Cofactors: [2Fe-2S] cluster, Mg(2+)
  Evidence for the pathway: by sequence model
